Reaction: dTDP-4-dehydro-6-deoxy-alpha-D-glucose (MNXM1363974) [side 1] = dTDP-4-dehydro-6-deoxy-alpha-D-glucose (MNXM1363974) [side 2]
Mass and charge balanced. Transport between compartments.
Compounds:
- dTDP-4-dehydro-6-deoxy-alpha-D-glucose (MNXM1363974; chebi:57649), C16H22N2O15P2, charge -2, SMILES CC1=CN([C@H]2C[C@H](O)[C@@H](COP(=O)([O-])OP(=O)([O-])O[C@H]3O[C@H](C)C(=O)[C@H](O)[C@H]3O)O2)C(=O)NC1=O

The same reaction in each source database:
- ModelSEED: dTDP-4-oxo-6-deoxy-D-glucose [inside] = dTDP-4-oxo-6-deoxy-D-glucose [outside]

Names: TR_met797_c_m; TR_met797_c_p; TR_met335_c_g

Source identifiers: ModelSEED rxn33101, ModelSEED rxn33103, ModelSEED rxn33731
MetaNetX MNXR180269
